A compound

[Properties]
Formula: C7H16O13P2
Exact mass: 370.0066
Mol weight: 370.14

[Reactions]
this compound <=> Glycerone phosphate + D-Erythrose 4-phosphate (R01829, EC 4.1.2.13)
ATP + Sedoheptulose 7-phosphate <=> ADP + this compound (R01843, EC 2.7.1.11)
this compound + H2O <=> Sedoheptulose 7-phosphate + Orthophosphate (R01845, EC 3.1.3.11, 3.1.3.37)

[Pathways]
Carbon fixation in photosynthetic organisms (map00710)
Metabolic pathways (map01100)
Microbial metabolism in diverse environments (map01120)
Carbon metabolism (map01200)

[Modules]
Reductive pentose phosphate cycle (Calvin cycle) (M00165)

The compound described above: Sedoheptulose 1,7-bisphosphate
KEGG compound C00447
Also called: D-Sedoheptulose 1,7-bisphosphate; D-altro-Heptulose 1,7-biphosphate

[Cross-references]
CAS: 815-91-8
PubChem: 3735
ChEBI: 17969
J-GLOBAL: J604.571E
